RHEA:75859: all-trans-4-hydroxy-13,14-dihydroretinoate + reduced [NADPH--hemoprotein reductase] + O2 = all-trans-4-oxo-13,14-dihydroretinoate + oxidized [NADPH--hemoprotein reductase] + 2 H2O + H(+)

Left side:
- all-trans-4-hydroxy-13,14-dihydroretinoate [4-hydroxy-all-trans-13,14-dihydroretinoate]: CHEBI:194478; formula C20H29O3, charge -1; SMILES CC1=C(/C=C/C(C)=C/C=C/C(C)CC(=O)[O-])C(C)(C)CCC1O
- reduced [NADPH--hemoprotein reductase]: GENERIC:11964; reactive part FMNH2 (CHEBI:57618)
- O2 [dioxygen]: CHEBI:15379; formula O2, charge 0; SMILES O=O
Right side:
- all-trans-4-oxo-13,14-dihydroretinoate [4-keto-all-trans-13,14-dihydroretinoic acid anion(1−)]: CHEBI:194184; formula C20H27O3, charge -1; SMILES CC1=C(/C=C/C(C)=C/C=C/C(C)CC(=O)[O-])C(C)(C)CCC1=O
- oxidized [NADPH--hemoprotein reductase]: GENERIC:11965; reactive part FMN (CHEBI:58210)
- H(+) [hydron]: CHEBI:15378; formula H, charge 1; SMILES [H+]
- 2 x H2O [water]: CHEBI:15377; formula H2O, charge 0; SMILES O
Reaction SMILES (left to right): CC1=C(/C=C/C(C)=C/C=C/C(C)CC(=O)[O-])C(C)(C)CCC1O.CC1=C(C)C=C2C(=C1)NC1=C(NC(=O)NC1=O)N2C[C@H](O)[C@H](O)[C@H](O)COP(=O)([O-])[O-].O=O>>CC1=C(/C=C/C(C)=C/C=C/C(C)CC(=O)[O-])C(C)(C)CCC1=O.CC1=C(C)C=C2C(=C1)/N=C1/C(=O)[N-]C(=O)N=C1N2C[C@H](O)[C@H](O)[C@H](O)COP(=O)([O-])[O-].[H]O[H].[H]O[H].[H+]
Status: approved, chemically balanced.

Enzymes curated in Swiss-Prot (2 proteins, 2 organisms):
- Homo sapiens (Human): CYP26C1, Cytochrome P450 26C1 (Q6V0L0; physiological direction left-to-right; by similarity)
- Mus musculus (Mouse): Cyp26c1, Cytochrome P450 26C1 (B2RXA7; physiological direction left-to-right; curator inference; PMID:15911617)

Literature: PMID:15911617
